1-deoxy-D-xylulose 5-phosphate biosynthesis in Alteromonas mediterranea (strain DSM 17117 / CIP 110805 / LMG 28347 / Deep ecotype)

Class: Metabolic intermediate biosynthesis

Sub-pathway: 1-deoxy-D-xylulose 5-phosphate from D-glyceraldehyde 3-phosphate and pyruvate
Step 1 of 1: 1-deoxy-D-xylulose-5-phosphate synthase, gene dxs (MADE_1012415), UniProt B4RVY8, EC 2.2.1.7
  D-glyceraldehyde 3-phosphate + pyruvate + H(+) = 1-deoxy-D-xylulose 5-phosphate + CO2 [RHEA:12605]
  Cofactors: Mg(2+), thiamine diphosphate
  Function: Catalyzes the acyloin condensation reaction between C atoms 2 and 3 of pyruvate and glyceraldehyde 3-phosphate to yield 1-deoxy-D-xylulose-5-phosphate (DXP).
  Evidence for the pathway: by sequence model
